The Periplasmic Nitrate Reductase Complex (NAP) Complex Family (TC 3.D.11)

Transporter Classification Database family. Class 3: Primary Active Transporters; subclass 3.D: Oxidoreduction-driven transporters. Superfamily: Iron-Sulfur Protein (ISP) Superfamily.

The Periplasmic Nitrate Reductase Complex (NAP) Complex Family The nap operon of Escherichia coli K-12, encoding a periplasmic nitrate reductase (NapABCDFGH), encodes seven proteins. The catalytic complex in the periplasm, NapA-NapB, receives electrons from the quinol pool via the membrane-bound cytochrome NapC. Like NapA, B and C, a fourth polypeptide, NapD, is also essential for Nap activity (Brondijk et al. 2002). However, none of the remaining three polypeptides, NapF, G and H, which are predicted to encode non-haem, iron-sulphur proteins, are essential for Nap activity. The relative rates of growth and electron transfer from physiological substrates to Nap have been investigated using strains defective in the two membrane-bound nitrate reductases, and also defective in either ubiquinone or menaquinone biosynthesis. Nap is coupled more effectively to menaquinol oxidation than to ubiquinol oxidation. Conversely, parallel experiments revealed that nitrate reductase A couples more effectively with ubiquinol than with menaquinol. NapF, NapG and NapH play no role in electron transfer from menaquinol to the NapAB complex but, in the Ubi+Men- background, deletion of napF, napGH or napFGH all resulted in total loss of nitrate-dependent growth. Electron transfer from ubiquinol to NapAB was totally dependent upon NapGH, but not on NapF. NapC was essential for electron transfer from both ubiquinol and menaquinol to NapAB. Thus, NapG and H, but not NapF, are essential for electron transfer from ubiquinol to NapAB. The decreased yield of biomass resulting from loss of NapF in a Ubi+Men+ strain implicates NapF in an energy-conserving role coupled to the oxidation of ubiquinol. Brondijk et al. 2002 proposed that NapG and H form an energy-conserving quinol dehydrogenase functioning as either components of a proton pump or in a Q cycle, as electrons are transferred from ubiquinol to NapC.